MNXR173779: beta-D-galactosyl-(1->4)-L-rhamnose:phosphate 1-alpha-D-galactosyltransferase

Reaction: alpha-D-galactose 1-phosphate (MNXM1364213) + alpha-L-rhamnose (MNXM3536) = beta-D-galactosyl-(1->4)-L-rhamnose (MNXM5070) + phosphate (MNXM9)
Mass and charge balanced.
Compounds:
- alpha-D-galactose 1-phosphate (MNXM1364213; chebi:58336), C6H11O9P, charge -2, SMILES O=P([O-])([O-])O[C@H]1O[C@H](CO)[C@H](O)[C@H](O)[C@H]1O
- alpha-L-rhamnose (MNXM3536; chebi:27907), C6H12O5, charge 0, SMILES C[C@@H]1O[C@@H](O)[C@H](O)[C@H](O)[C@H]1O
- beta-D-galactosyl-(1->4)-L-rhamnose (MNXM5070; metacycM:CPD-11607), C12H22O10, charge 0, SMILES C[C@@H]1O[C@@H](O)[C@H](O)[C@H](O)[C@H]1O[C@@H]1O[C@H](CO)[C@H](O)[C@H](O)[C@H]1O
- phosphate (MNXM9; chebi:43474), HO4P, charge -2, SMILES [H]OP(=O)([O-])[O-]
EC numbers: 2.4.1.247 (beta-D-galactosyl-(1->4)-L-rhamnose phosphorylase)

The same reaction in each source database:
- ModelSEED rxn16476 (beta-D-galactosyl-(1->4)-L-rhamnose:phosphate 1-alpha-D-galactosyltransferase; R09632): Phosphate + beta-D-Galactosyl-(1->4)-L-rhamnose = D-Galactose 1-phosphate + alpha-L-Rhamnose
